Organism: Bacillus amyloliquefaciens FZB42
Source: RegPrecise 3
Regulator type: Transcription factor
Regulation mode: activator
Size: 3 genes in 2 operons
Method: comparative genomics reconstruction; positions are relative to the first gene's start codon

Regulated operons:
Operon yflS
  Site: TTTTTTAATTA-(9)-TTTATTAACTT at -89 (score 5.2)
  yflS (RBAM_007730): Putative malate transporter
Operon ywkA-ywkB
  Site: AACTTAAAAAA-(10)-AAATTAAGTAA at -206 (score -0.8)
  ywkA (RBAM_034210): NAD-dependent malate dehydrogenase (EC 1.1.1.38)
  ywkB (RBAM_034200): Malate permease

Regulon: MalR regulon
Biological process: Malate utilization
Effector: MalK, sensor histidine kinase (malate)
Regulator family: CitB
Regulator locus tag: RBAM_028630
Regulog: MalR - Bacillales
